Ortholog: cellulose 1,4-beta-cellobiosidase
KEGG ortholog K01225
Symbol: CBH1
EC: 3.2.1.91

## Reactions catalysed
- Cellulose + H2O <=> Cellulose + Cellobiose (R02886)
- 1,4-beta-D-Glucan(n+2) + H2O <=> 1,4-beta-D-Glucan(n) + Cellobiose (R06200)
- Cellodextrin <=> Cellobiose (R11308)

## Pathways
- Starch and sucrose metabolism (map00500)
- Metabolic pathways (map01100)

## Functional classification
- Enzymes > 3. Hydrolases > 3.2  Glycosylases > 3.2.1  Glycosidases, i.e. enzymes that hydrolyse O- and S-glycosyl compounds > 3.2.1.91  cellulose 1,4-beta-cellobiosidase (non-reducing end)

## Cross-references
- GO: 0016162
- CAZy: GH7

## References
- Bauer S et al. Development and application of a suite of polysaccharide-degrading enzymes for analyzing plant cell walls. Proc Natl Acad Sci U S A 103:11417-22 (2006) doi:10.1073/pnas.0604632103
